MetaCyc pathway: NADH to cytochrome bo oxidase electron transfer I

9 reactions in ModelSEED biochemistry, ordered through shared intermediates.

1. rxn08975 | dihydronicotinamide adenine dinucleotide-coenzyme Q reductase | NADH + H+ + Ubiquinone-8 => NAD + Ubiquinol-8 | EC 1.6.5.2, 1.6.5.3, 1.6.5.9
2. rxn12494 | ubiquinol oxidase | O2 [inside] + 4 H+ [inside] + 2 Ubiquinol-8 [inside] => 2 H2O [inside] + 4 H+ [outside] + 2 Ubiquinone-8 [inside] | EC 1.10.3.-
3. rxn20240 | dihydronicotinamide adenine dinucleotide-coenzyme Q reductase | NADH + H+ + Ubiquinones <=> NAD + Ubiquinols | EC 1.6.5.-, 1.6.5.3, 1.6.5.9
4. rxn44766 | unnamed reaction | O2 [inside] + 5 H+ [inside] + 2 Ubiquinols [inside] <=> 2 H2O [inside] + 5 H+ [outside] + 2 Ubiquinones [inside]
5. rxn37688 | Complex I dehydrogenase | NADH [inside] + 5 H+ [inside] + Ubiquinones [inside] <=> NAD [inside] + 4 H+ [outside] + Ubiquinols [inside] | EC 1.6.5.3, 7.1.1.2
6. rxn36772 | dihydronicotinamide adenine dinucleotide-coenzyme Q reductase | NADH + H+ + Ubiquinone-9 => NAD + ubiquinol(9) | EC 1.6.5.2, 1.6.5.3
7. rxn37452 | ubiquinol oxidase | O2 [inside] + 4 H+ [inside] + 2 ubiquinol(9) [inside] => 2 H2O [inside] + 4 H+ [outside] + 2 Ubiquinone-9 [inside] | EC 1.10.3.-
8. rxn36773 | dihydronicotinamide adenine dinucleotide-coenzyme Q reductase | NADH + H+ + Ubidecarenone => NAD + ubiquinol(10) | EC 1.6.5.2, 1.6.5.3
9. rxn37453 | ubiquinol oxidase | O2 [inside] + 4 H+ [inside] + 2 ubiquinol(10) [inside] => 2 H2O [inside] + 4 H+ [outside] + 2 Ubidecarenone [inside] | EC 1.10.3.-

Classes: Aerobic Respiration; Electron Transfer; ; Generation of Precursor Metabolite and Energy

Contains: NADH to cytochrome bo oxidase electron transfer II